iCstr1197FB23 (BioModels MODEL2304270003): Alanine, aspartate and glutamate metabolism
Organism: Corynebacterium striatum
19 reactions and 24 genes.

1. 1-pyrroline-5-carboxylate dehydrogenase, EC 1.2.1.88, 1.5.1.12
   1-Pyrroline-5-carboxylate + 2 H2O + Nicotinamide adenine dinucleotide -> L-Glutamate + H+ + Nicotinamide adenine dinucleotide - reduced  (default)
   Genes: I6J27_04540

2. L-alanine transaminase, EC 2.6.1.2
   2-Oxoglutarate + L-Alanine <-> L-Glutamate + Pyruvate  (default)
   Genes: I6J27_11120 or I6J27_04475

3. Aspartate transaminase, EC 2.6.1.1
   2-Oxoglutarate + L-Aspartate <-> L-Glutamate + Oxaloacetate  (default)
   Genes: I6J27_12850 or I6J27_04475

4. Glutamine synthetase, EC 6.3.1.2
   ATP + L-Glutamate + Ammonium -> ADP + L-Glutamine + H+ + Phosphate  (default)
   Genes: I6J27_07110 or I6J27_06985

5. Asparagine synthase (glutamine-hydrolysing), EC 6.3.5.4
   L-Aspartate + ATP + L-Glutamine + H2O -> AMP + L-Asparagine + L-Glutamate + H+ + Diphosphate  (default)
   Genes: I6J27_07205

6. L-asparaginase, EC 3.5.1.1, 3.5.1.38, 3.5.5.4
   L-Asparagine + H2O -> L-Aspartate + Ammonium  (default)
   Genes: I6J27_07435

7. Adenylosuccinate synthase, EC 6.3.4.4
   L-Aspartate + GTP + IMP -> N6-(1,2-Dicarboxyethyl)-AMP + GDP + 2 H+ + Phosphate  (default)
   Genes: I6J27_04685

8. Adenylsuccinate lyase, EC 4.3.2.2
   N6-(1,2-Dicarboxyethyl)-AMP <-> AMP + Fumarate  (default)
   Genes: I6J27_05185

9. Argininosuccinate lyase, EC 4.3.2.1
   N(omega)-(L-Arginino)succinate <-> L-Arginine + Fumarate  (default)
   Genes: I6J27_09155

10. Argininosuccinate synthase, EC 6.3.4.5
   L-Aspartate + ATP + L-Citrulline -> AMP + N(omega)-(L-Arginino)succinate + H+ + Diphosphate  (default)
   Genes: I6J27_09150

11. Aspartate carbamoyltransferase, EC 2.1.3.2
   L-Aspartate + Carbamoyl phosphate -> N-Carbamoyl-L-aspartate + H+ + Phosphate  (default)
   Genes: I6J27_09980

12. L-aspartase, EC 4.3.1.1
   L-Aspartate -> Fumarate + Ammonium  (default)
   Genes: I6J27_09590

13. Glutamate dehydrogenase (NADP), EC 1.4.1.13, 1.4.1.3, 1.4.1.4
   L-Glutamate + H2O + Nicotinamide adenine dinucleotide phosphate <-> 2-Oxoglutarate + H+ + Nicotinamide adenine dinucleotide phosphate - reduced + Ammonium  (default)
   Genes: I6J27_07655

14. 4-aminobutyrate transaminase, EC 2.6.1.19
   4-Aminobutanoate + 2-Oxoglutarate -> L-Glutamate + Succinic semialdehyde  (default)
   Genes: I6J27_12780

15. Succinate-semialdehyde dehydrogenase (NAD), EC 1.2.1.16, 1.2.1.24
   H2O + Nicotinamide adenine dinucleotide + Succinic semialdehyde -> 2 H+ + Nicotinamide adenine dinucleotide - reduced + Succinate  (default)
   Genes: I6J27_11285 or I6J27_12765 or I6J27_12775 or I6J27_03485

16. Succinate-semialdehyde dehydrogenase (NADP), EC 1.2.1.16, 1.2.1.79
   H2O + Nicotinamide adenine dinucleotide phosphate + Succinic semialdehyde -> 2 H+ + Nicotinamide adenine dinucleotide phosphate - reduced + Succinate  (default)
   Genes: I6J27_11285 or I6J27_12765 or I6J27_12775 or I6J27_03485

17. Carbamoyl-phosphate synthase (glutamine-hydrolysing), EC 6.3.5.5
   2 ATP + L-Glutamine + H2O + Bicarbonate -> 2 ADP + Carbamoyl phosphate + L-Glutamate + 2 H+ + Phosphate  (default)
   Genes: I6J27_09965 and I6J27_09970

18. Glutaminase, EC 1.4.1.13, 1.4.7.1, 3.5.1.2, 3.5.1.38, 4.3.3.6, 6.3.4.2, 6.3.5.2, 6.3.5.4, 6.3.5.5
   L-Glutamine + H2O -> L-Glutamate + Ammonium  (default)
   Genes: I6J27_05725

19. Glutamine phosphoribosyldiphosphate amidotransferase, EC 2.4.2.14
   L-Glutamine + H2O + 5-Phospho-alpha-D-ribose 1-diphosphate -> L-Glutamate + Diphosphate + 5-Phospho-beta-D-ribosylamine  (default)
   Genes: I6J27_05250